# CD63
Organism: Homo sapiens
Source: HPMR, subclass

Members (8):
1. CD151, CD63, TSPAN10, TSPAN14, TSPAN15, TSPAN5, TSPAN6, TSPAN7